MNXR159650: Galactolipid acylhydrolase (MGDG)(18:1(9Z)/16:2(9Z,12Z))

Reaction: (9Z,12Z)-hexadecadienoate + Galactosylglycerol + (9Z)-octadecenoate = 1,2-Diacyl-3-O-galactosyl-sn-glycerol(18:1(9Z)/16:2(9Z,12Z)) + 2 H2O
Not balanced or not checked.
Compounds:
- (9Z,12Z)-hexadecadienoate (MNXM1093129; biggM:hd912ea)
- Galactosylglycerol (MNXM1102734; biggM:ggl)
- (9Z)-octadecenoate (MNXM1364393; chebi:30823), C18H33O2, charge -1, SMILES CCCCCCCC/C=C\CCCCCCCC(=O)[O-]
- 1,2-Diacyl-3-O-galactosyl-sn-glycerol(18:1(9Z)/16:2(9Z,12Z)) (MNXM1093374; biggM:mgdg1819Z162n4)
- H2O (WATER; mnx:WATER), H2O, charge 0, SMILES [H]O[H]

The same reaction in each source database:
- BiGG MGDGH_OLE_HDDE_h (Galactolipid acylhydrolase (MGDG)(18:1(9Z)/16:2(9Z,12Z))): Galactosylglycerol C9H18O8 + 2 H+ + Octadecenoate (n-C18:1) + (9Z,12Z)-hexadecadienoate = 2 H2O H2O + 1,2-Diacyl-3-O-galactosyl-sn-glycerol(18:1(9Z)/16:2(9Z,12Z))
